Organism: Escherichia coli K-12 MG1655
Location: Cell inner membrane; Multi-pass membrane protein
General function: Involved in nucleoside:sodium symporter activity
Specific function: Transports nucleosides with a high affinity except guanosine and deoxyguanosine. Driven by a proton motive force

Pathways
adenine and adenosine salvage III (PW002072); pyrimidine deoxyribonucleosides degradation (PW002063); salvage pathways of pyrimidine deoxyribonucleotides (PW002061)

Metabolites
Adenosine; Cytidine; Deoxyadenosine; Deoxycytidine; Deoxyinosine; Deoxyuridine; Hydrogen ion; Inosine; Ribothymidine; Thymidine; Uridine

Gene Ontology
Component: cell part; membrane
Function: nucleobase, nucleoside, nucleotide and nucleic acid transmembrane transporter activity; nucleoside transmembrane transporter activity; nucleoside:sodium symporter activity; substrate-specific transmembrane transporter activity; transmembrane transporter activity; transporter activity
Process: establishment of localization; transport

References
PMID 9278503, PMID 8022285, PMID 15919996, PMID 16738553, PMID 9205837

Protein: Nucleoside permease nupC (nupC, b2393, UniProt P0AFF2); also called Nucleoside-transport system protein nupC